PNKD: innate immunity interactions
Curated in InnateDB. Organism: Homo sapiens.

- APP physically associates with PNKD (physical association). protein array, PMID 21832049